Organism: Homo sapiens
Type: enzyme
EC: 4.2.1.96
Location: Nucleus; Cytoplasm
General function: Involved in 4-alpha-hydroxytetrahydrobiopterin dehydratase activity
Specific function: Involved in tetrahydrobiopterin biosynthesis. Seems to both prevent the formation of 7-pterins and accelerate the formation of quinonoid-BH2. Coactivator for HNF1A-dependent transcription. Regulates the dimerization of homeodomain protein HNF1A and enhances its transcriptional activity.
Domains: Pterin_4a (PF01329)

Reactions:
(6R)-6-(L-erythro-1,2-dihydroxypropyl)-5,6,7,8-tetrahydro-4a-hydroxypterin = Dihydrobiopterin + Water (experimental data)
reaction R04734 (experimental data)

Associated metabolites:
Tetrahydrobiopterin (PMID 7545485); Dihydrobiopterin; Water; 4a-Hydroxytetrahydrobiopterin; 4a-Carbinolamine tetrahydrobiopterin

Gene Ontology:
Biological process: protein heterooligomerization; tetrahydrobiopterin biosynthetic process; L-phenylalanine catabolic process; protein homotetramerization; cellular nitrogen compound metabolic process; transcription, DNA-dependent; regulation of transcription, DNA-dependent
Cellular component: nucleus; cytosol
Function: catalytic activity; 4-alpha-hydroxytetrahydrobiopterin dehydratase activity; lyase activity; carbon-oxygen lyase activity; hydro-lyase activity
Molecular function: transcription coactivator activity; phenylalanine 4-monooxygenase activity; 4-alpha-hydroxytetrahydrobiopterin dehydratase activity
Process: cellular biosynthetic process; biosynthetic process; heterocycle biosynthetic process; metabolic process; pteridine and derivative biosynthetic process; tetrahydrobiopterin biosynthetic process

References:
PMID 15489334, PMID 19608861, PMID 1763325, PMID 7763270, PMID 10098606, PMID 8444860, PMID 8352282, PMID 9760199

Protein: Pterin-4-alpha-carbinolamine dehydratase (gene PCBD1, UniProt P61457, HMDBP02872, locus 10q22); also called 4-alpha-hydroxy-tetrahydropterin dehydratase, DCoH, Dimerization cofactor of HNF1, Dimerization cofactor of hepatocyte nuclear factor 1-alpha, PCD, PHS, Phenylalanine hydroxylase-stimulating protein, Pterin carbinolamine dehydratase